RHEA:18977: glycerol-3-phosphate dehydrogenase

Enzyme classification: EC 1.1.5.3, glycerol-3-phosphate dehydrogenase
Equation: a quinone + sn-glycerol 3-phosphate = dihydroxyacetone phosphate + a quinol
Left side:
- a quinone [1,4-benzoquinones]: CHEBI:132124; formula C6O2R4, charge 0; SMILES [1*]C1=C([2*])C(=O)C([3*])=C([4*])C1=O
- sn-glycerol 3-phosphate [sn-glycerol 3-phosphate(2−)]: CHEBI:57597; formula C3H7O6P, charge -2; SMILES O=P([O-])([O-])OC[C@H](O)CO
Right side:
- dihydroxyacetone phosphate [glycerone phosphate(2−)]: CHEBI:57642; formula C3H5O6P, charge -2; SMILES O=C(CO)COP(=O)([O-])[O-]
- a quinol [hydroquinones]: CHEBI:24646; formula C6H2O2R4, charge 0; SMILES [1*]c1c([2*])c(O)c([3*])c([4*])c1O
Reaction SMILES (left to right): [1*]C1=C([2*])C(=O)C([3*])=C([4*])C1=O.O=P([O-])([O-])OC[C@H](O)CO>>O=C(CO)COP(=O)([O-])[O-].[1*]C1=C(O)C([4*])=C([3*])C(O)=C1[2*]
Status: approved, chemically balanced.
Gene Ontology function: GO:0004368 glycerol-3-phosphate dehydrogenase (quinone) activity
Cross-references: MetaCyc RXN-15745; KEGG R00849
Specific form of: sn-glycerol 3-phosphate + A = dihydroxyacetone phosphate + AH2 (RHEA:68972)
General form of 2 reaction(s):
- a ubiquinone + sn-glycerol 3-phosphate = a ubiquinol + dihydroxyacetone phosphate (RHEA:28755)
- a menaquinone + sn-glycerol 3-phosphate = a menaquinol + dihydroxyacetone phosphate (RHEA:29219)

Enzymes curated in Swiss-Prot (120 proteins, 111 organisms):
- Arabidopsis thaliana (Mouse-ear cress): SDP6, Glycerol-3-phosphate dehydrogenase SDP6, mitochondrial (Q9SS48; physiological direction left-to-right; experimental; PMID:12586344, PMID:18599644)
- Haloferax volcanii (strain ATCC 29605 / DSM 3757 / JCM 8879 / NBRC 14742 / NCIMB 2012 / VKM B-1768 / DS2) (Halobacterium volcanii): gpdA2, Anaerobic glycerol-3-phosphate dehydrogenase subunit A2 (D4GQU6; experimental; PMID:21725010); gpdA1, Anaerobic glycerol-3-phosphate dehydrogenase subunit A1 (D4GYI2; experimental; PMID:21725010)
- Homo sapiens (Human): GPD2, Glycerol-3-phosphate dehydrogenase, mitochondrial (P43304; physiological direction left-to-right; experimental; PMID:9070847)
- Actinobacillus pleuropneumoniae serotype 3 (strain JL03): glpB, Anaerobic glycerol-3-phosphate dehydrogenase subunit B (B0BTN3; by sequence model)
- Actinobacillus pleuropneumoniae serotype 5b (strain L20): glpB, Anaerobic glycerol-3-phosphate dehydrogenase subunit B (A3MZ98; by sequence model)
- Actinobacillus pleuropneumoniae serotype 7 (strain AP76): glpB, Anaerobic glycerol-3-phosphate dehydrogenase subunit B (B3H0P4; by sequence model)
- Actinobacillus succinogenes (strain ATCC 55618 / DSM 22257 / CCUG 43843 / 130Z): glpB, Anaerobic glycerol-3-phosphate dehydrogenase subunit B (A6VKT7; by sequence model)
- Aliivibrio fischeri (strain ATCC 700601 / ES114) (Vibrio fischeri): glpB, Anaerobic glycerol-3-phosphate dehydrogenase subunit B (Q5E0X7; by sequence model)
- Aliivibrio fischeri (strain MJ11) (Vibrio fischeri): glpB, Anaerobic glycerol-3-phosphate dehydrogenase subunit B (B5ET22; by sequence model)
- Bacillus subtilis (strain 168): glpD, Aerobic glycerol-3-phosphate dehydrogenase (P18158)
- Bos taurus (Bovine): GPD2, Glycerol-3-phosphate dehydrogenase, mitochondrial (A6QLU1; physiological direction left-to-right; by similarity)
- Caenorhabditis elegans: gpdh-3, Probable glycerol-3-phosphate dehydrogenase, mitochondrial (P90795)
- Citrobacter koseri (strain ATCC BAA-895 / CDC 4225-83 / SGSC4696): glpB, Anaerobic glycerol-3-phosphate dehydrogenase subunit B (A8ADX8; by sequence model)
- Dictyostelium discoideum (Social amoeba): DDB_G0283951, Probable glycerol-3-phosphate dehydrogenase, mitochondrial (Q54QC1)
- Encephalitozoon cuniculi (strain GB-M1) (Microsporidian parasite): ECU10_0870, Probable glycerol-3-phosphate dehydrogenase (Q8SR40)
- Enterobacter sp. (strain 638): glpB, Anaerobic glycerol-3-phosphate dehydrogenase subunit B (A4WCP1; by sequence model)
- Escherichia coli (strain 55989 / EAEC): glpB, Anaerobic glycerol-3-phosphate dehydrogenase subunit B (B7LAR0; by sequence model)
- Escherichia coli (strain ATCC 8739 / DSM 1576 / NBRC 3972 / NCIMB 8545 / WDCM 00012 / Crooks): glpB, Anaerobic glycerol-3-phosphate dehydrogenase subunit B (B1IXU6; by sequence model)
- Escherichia coli (strain K12 / DH10B): glpB, Anaerobic glycerol-3-phosphate dehydrogenase subunit B (B1X8D6; by sequence model)
- Escherichia coli (strain K12 / MC4100 / BW2952): glpB, Anaerobic glycerol-3-phosphate dehydrogenase subunit B (C4ZU83; by sequence model)
- Escherichia coli (strain K12): glpA, Anaerobic glycerol-3-phosphate dehydrogenase subunit A (P0A9C0); glpB, Anaerobic glycerol-3-phosphate dehydrogenase subunit B (P13033); glpD, Aerobic glycerol-3-phosphate dehydrogenase (P13035)
- Escherichia coli (strain SE11): glpB, Anaerobic glycerol-3-phosphate dehydrogenase subunit B (B6I7H1; by sequence model)
- Escherichia coli (strain SMS-3-5 / SECEC): glpB, Anaerobic glycerol-3-phosphate dehydrogenase subunit B (B1LLJ4; by sequence model)
- Escherichia coli (strain UTI89 / UPEC): glpB, Anaerobic glycerol-3-phosphate dehydrogenase subunit B (Q1R9H5; by sequence model)
- Escherichia coli O127:H6 (strain E2348/69 / EPEC): glpB, Anaerobic glycerol-3-phosphate dehydrogenase subunit B (B7UFQ3; by sequence model)
- Escherichia coli O139:H28 (strain E24377A / ETEC): glpB, Anaerobic glycerol-3-phosphate dehydrogenase subunit B (A7ZP63; by sequence model)
- Escherichia coli O157:H7: glpA, Anaerobic glycerol-3-phosphate dehydrogenase subunit A (P0A9C1); glpB, Anaerobic glycerol-3-phosphate dehydrogenase subunit B (Q8XE13; by sequence model)
- Escherichia coli O157:H7 (strain EC4115 / EHEC): glpB, Anaerobic glycerol-3-phosphate dehydrogenase subunit B (B5YX30; by sequence model)
- Escherichia coli O17:K52:H18 (strain UMN026 / ExPEC): glpB, Anaerobic glycerol-3-phosphate dehydrogenase subunit B (B7N5K6; by sequence model)
- Escherichia coli O1:K1 / APEC: glpB, Anaerobic glycerol-3-phosphate dehydrogenase subunit B (A1AD94; by sequence model)
- Escherichia coli O45:K1 (strain S88 / ExPEC): glpB, Anaerobic glycerol-3-phosphate dehydrogenase subunit B (B7MG07; by sequence model)
- Escherichia coli O6:H1 (strain CFT073 / ATCC 700928 / UPEC): glpB, Anaerobic glycerol-3-phosphate dehydrogenase subunit B (Q8FFN4; by sequence model)
- Escherichia coli O6:K15:H31 (strain 536 / UPEC): glpB, Anaerobic glycerol-3-phosphate dehydrogenase subunit B (Q0TFK1; by sequence model)
- Escherichia coli O7:K1 (strain IAI39 / ExPEC): glpB, Anaerobic glycerol-3-phosphate dehydrogenase subunit B (B7NN59; by sequence model)
- Escherichia coli O8 (strain IAI1): glpB, Anaerobic glycerol-3-phosphate dehydrogenase subunit B (B7M5S7; by sequence model)
- Escherichia coli O81 (strain ED1a): glpB, Anaerobic glycerol-3-phosphate dehydrogenase subunit B (B7MXS2; by sequence model)
- Escherichia coli O9:H4 (strain HS): glpB, Anaerobic glycerol-3-phosphate dehydrogenase subunit B (A8A2A7; by sequence model)
- Escherichia fergusonii (strain ATCC 35469 / DSM 13698 / CCUG 18766 / IAM 14443 / JCM 21226 / LMG 7866 / NBRC 102419 / NCTC 12128 / CDC 0568-73): glpB, Anaerobic glycerol-3-phosphate dehydrogenase subunit B (B7LM86; by sequence model)
- Glaesserella parasuis serovar 5 (strain SH0165) (Haemophilus parasuis): glpB, Anaerobic glycerol-3-phosphate dehydrogenase subunit B (B8F6F3; by sequence model)
- Haemophilus ducreyi (strain 35000HP / ATCC 700724): glpB, Anaerobic glycerol-3-phosphate dehydrogenase subunit B (Q7VM49; by sequence model)
- Haemophilus influenzae (strain 86-028NP): glpB, Anaerobic glycerol-3-phosphate dehydrogenase subunit B (Q4QMN2; by sequence model)
- Haemophilus influenzae (strain ATCC 51907 / DSM 11121 / KW20 / Rd): glpA, Anaerobic glycerol-3-phosphate dehydrogenase subunit A (P43799); glpB, Anaerobic glycerol-3-phosphate dehydrogenase subunit B (P43800)
- Haemophilus influenzae (strain PittEE): glpB, Anaerobic glycerol-3-phosphate dehydrogenase subunit B (A5UE48; by sequence model)
- Haemophilus influenzae (strain PittGG): glpB, Anaerobic glycerol-3-phosphate dehydrogenase subunit B (A5UHH2; by sequence model)
- Halobacterium salinarum (strain ATCC 29341 / DSM 671 / R1): glpB, Probable anaerobic glycerol-3-phosphate dehydrogenase subunit B (B0R6S4; by sequence model)
- Halobacterium salinarum (strain ATCC 700922 / JCM 11081 / NRC-1) (Halobacterium halobium): glpB, Probable anaerobic glycerol-3-phosphate dehydrogenase subunit B (Q9HNS3; by sequence model)
- Histophilus somni (strain 129Pt) (Haemophilus somnus): glpB, Anaerobic glycerol-3-phosphate dehydrogenase subunit B (Q0I239; by sequence model)
- Histophilus somni (strain 2336) (Haemophilus somnus): glpB, Anaerobic glycerol-3-phosphate dehydrogenase subunit B (B0UVX7; by sequence model)
- Klebsiella pneumoniae subsp. pneumoniae (strain ATCC 700721 / MGH 78578): glpB, Anaerobic glycerol-3-phosphate dehydrogenase subunit B (A6TBU4; by sequence model)
- Klebsiella variicola (strain 342) (Klebsiella pneumoniae): glpB, Anaerobic glycerol-3-phosphate dehydrogenase subunit B (B5XNY5; by sequence model)
- Macaca fascicularis (Crab-eating macaque) (Cynomolgus monkey): GPD2, Glycerol-3-phosphate dehydrogenase, mitochondrial (Q4R755; physiological direction left-to-right; by similarity)
- Mannheimia succiniciproducens (strain KCTC 0769BP / MBEL55E): glpB, Anaerobic glycerol-3-phosphate dehydrogenase subunit B (Q65R09; by sequence model)
- Mesocricetus auratus (Golden hamster): GPD2, Glycerol-3-phosphate dehydrogenase, mitochondrial (A7DZP8; physiological direction left-to-right; by similarity)
- Mus musculus (Mouse): Gpd2, Glycerol-3-phosphate dehydrogenase, mitochondrial (Q64521; physiological direction left-to-right; by similarity)
- Mycobacterium bovis (strain ATCC BAA-935 / AF2122/97): glpD1, Glycerol-3-phosphate dehydrogenase 1 (P64183); glpD2, Glycerol-3-phosphate dehydrogenase 2 (P64185)
- Mycobacterium leprae (strain TN): glpD, Glycerol-3-phosphate dehydrogenase (P53435)
- Mycobacterium tuberculosis (strain ATCC 25618 / H37Rv): glpD2, Glycerol-3-phosphate dehydrogenase 2 (P9WN79); glpD1, Glycerol-3-phosphate dehydrogenase 1 (P9WN81)
- Mycobacterium tuberculosis (strain CDC 1551 / Oshkosh): glpD2, Glycerol-3-phosphate dehydrogenase 2 (P9WN78); glpD1, Glycerol-3-phosphate dehydrogenase 1 (P9WN80)
- Pasteurella multocida (strain Pm70): glpB, Anaerobic glycerol-3-phosphate dehydrogenase subunit B (Q9CL07; by sequence model)
- Pectobacterium atrosepticum (strain SCRI 1043 / ATCC BAA-672) (Erwinia carotovora subsp. atroseptica): glpB, Anaerobic glycerol-3-phosphate dehydrogenase subunit B (Q6CZI7; by sequence model)
- Pectobacterium carotovorum subsp. carotovorum (strain PC1): glpB, Anaerobic glycerol-3-phosphate dehydrogenase subunit B (C6DH98; by sequence model)
- Photobacterium profundum (strain SS9): glpB, Anaerobic glycerol-3-phosphate dehydrogenase subunit B (Q6LSE4; by sequence model)
- Pseudomonas aeruginosa (strain ATCC 15692 / DSM 22644 / CIP 104116 / JCM 14847 / LMG 12228 / 1C / PRS 101 / PAO1): glpD, Glycerol-3-phosphate dehydrogenase (P52111)
- Pseudomonas tolaasii: glpD, Glycerol-3-phosphate dehydrogenase (O83004)
- Rattus norvegicus (Rat): Gpd2, Glycerol-3-phosphate dehydrogenase, mitochondrial (P35571; physiological direction left-to-right; by similarity)
- Saccharomyces cerevisiae (strain ATCC 204508 / S288c) (Baker's yeast): GUT2, Glycerol-3-phosphate dehydrogenase, mitochondrial (P32191)
- Salmonella agona (strain SL483): glpB, Anaerobic glycerol-3-phosphate dehydrogenase subunit B (B5EYX0; by sequence model)
- Salmonella arizonae (strain ATCC BAA-731 / CDC346-86 / RSK2980): glpB, Anaerobic glycerol-3-phosphate dehydrogenase subunit B (A9MJD3; by sequence model)
- Salmonella choleraesuis (strain SC-B67): glpB, Anaerobic glycerol-3-phosphate dehydrogenase subunit B (Q57M68; by sequence model)
- Salmonella dublin (strain CT_02021853): glpB, Anaerobic glycerol-3-phosphate dehydrogenase subunit B (B5FNS6; by sequence model)
- Salmonella enteritidis PT4 (strain P125109): glpB, Anaerobic glycerol-3-phosphate dehydrogenase subunit B (B5R258; by sequence model)
- Salmonella gallinarum (strain 287/91 / NCTC 13346): glpB, Anaerobic glycerol-3-phosphate dehydrogenase subunit B (B5RCB0; by sequence model)
- Salmonella heidelberg (strain SL476): glpB, Anaerobic glycerol-3-phosphate dehydrogenase subunit B (B4TBF2; by sequence model)
- Salmonella newport (strain SL254): glpB, Anaerobic glycerol-3-phosphate dehydrogenase subunit B (B4SYV7; by sequence model)
- Salmonella paratyphi A (strain AKU_12601): glpB, Anaerobic glycerol-3-phosphate dehydrogenase subunit B (B5BCR1; by sequence model)
- Salmonella paratyphi A (strain ATCC 9150 / SARB42): glpB, Anaerobic glycerol-3-phosphate dehydrogenase subunit B (Q5PI45; by sequence model)
- Salmonella paratyphi B (strain ATCC BAA-1250 / SPB7): glpB, Anaerobic glycerol-3-phosphate dehydrogenase subunit B (A9N5C9; by sequence model)
- Salmonella schwarzengrund (strain CVM19633): glpB, Anaerobic glycerol-3-phosphate dehydrogenase subunit B (B4TPG8; by sequence model)
- Salmonella typhi: glpB, Anaerobic glycerol-3-phosphate dehydrogenase subunit B (Q8Z553; by sequence model)
- Salmonella typhimurium (strain LT2 / SGSC1412 / ATCC 700720): glpB, Anaerobic glycerol-3-phosphate dehydrogenase subunit B (Q8ZNG4; by sequence model)
- Schizosaccharomyces pombe (strain 972 / ATCC 24843) (Fission yeast): gut2, Glycerol-3-phosphate dehydrogenase, mitochondrial (O14400)
- Shigella boydii serotype 18 (strain CDC 3083-94 / BS512): glpB, Anaerobic glycerol-3-phosphate dehydrogenase subunit B (B2TW33; by sequence model)
- Shigella boydii serotype 4 (strain Sb227): glpB, Anaerobic glycerol-3-phosphate dehydrogenase subunit B (Q31Z75; by sequence model)
- Shigella dysenteriae serotype 1 (strain Sd197): glpB, Anaerobic glycerol-3-phosphate dehydrogenase subunit B (Q32DU5; by sequence model)
- Shigella flexneri: glpA, Anaerobic glycerol-3-phosphate dehydrogenase subunit A (P0A9C2); glpB, Anaerobic glycerol-3-phosphate dehydrogenase subunit B (Q83ML0; by sequence model)
- Shigella flexneri serotype 5b (strain 8401): glpB, Anaerobic glycerol-3-phosphate dehydrogenase subunit B (Q0T2N9; by sequence model)
- Shigella sonnei (strain Ss046): glpB, Anaerobic glycerol-3-phosphate dehydrogenase subunit B (Q3YZW4; by sequence model)
- Staphylococcus aureus (strain COL): glpD, Aerobic glycerol-3-phosphate dehydrogenase (Q5HGD1)
- Staphylococcus aureus (strain MRSA252): glpD, Aerobic glycerol-3-phosphate dehydrogenase (Q6GHD4)
- Staphylococcus aureus (strain MSSA476): glpD, Aerobic glycerol-3-phosphate dehydrogenase (Q6G9R2)
- Staphylococcus aureus (strain MW2): glpD, Aerobic glycerol-3-phosphate dehydrogenase (Q7A105)
- Staphylococcus aureus (strain Mu50 / ATCC 700699): glpD, Aerobic glycerol-3-phosphate dehydrogenase (Q99UH2)
- Staphylococcus aureus (strain N315): glpD, Aerobic glycerol-3-phosphate dehydrogenase (Q7A5V7)
- Staphylococcus aureus (strain NCTC 8325 / PS 47): glpD, Aerobic glycerol-3-phosphate dehydrogenase (Q2FYZ4)
- Staphylococcus aureus (strain USA300): glpD, Aerobic glycerol-3-phosphate dehydrogenase (Q2FHD8)
- Staphylococcus aureus (strain bovine RF122 / ET3-1): glpD, Aerobic glycerol-3-phosphate dehydrogenase (Q2YXR5)
- Staphylococcus epidermidis (strain ATCC 12228 / FDA PCI 1200): glpD, Aerobic glycerol-3-phosphate dehydrogenase (Q8CPE6)
- Staphylococcus epidermidis (strain ATCC 35984 / DSM 28319 / BCRC 17069 / CCUG 31568 / BM 3577 / RP62A): glpD, Aerobic glycerol-3-phosphate dehydrogenase (Q5HPP0)
- Staphylococcus haemolyticus (strain JCSC1435): glpD, Aerobic glycerol-3-phosphate dehydrogenase (Q4L608)
- Staphylococcus saprophyticus subsp. saprophyticus (strain ATCC 15305 / DSM 20229 / NCIMB 8711 / NCTC 7292 / S-41): glpD, Aerobic glycerol-3-phosphate dehydrogenase (Q49X94)
- Synechocystis sp. (strain ATCC 27184 / PCC 6803 / Kazusa): glpD, Glycerol-3-phosphate dehydrogenase (P74257)
- Vibrio cholerae serotype O1 (strain ATCC 39315 / El Tor Inaba N16961): glpB, Anaerobic glycerol-3-phosphate dehydrogenase subunit B (Q9KLJ6; by sequence model)
- Vibrio cholerae serotype O1 (strain ATCC 39541 / Classical Ogawa 395 / O395): glpB, Anaerobic glycerol-3-phosphate dehydrogenase subunit B (A5EZR7; by sequence model)
- Vibrio cholerae serotype O1 (strain M66-2): glpB, Anaerobic glycerol-3-phosphate dehydrogenase subunit B (C3LW14; by sequence model)
- Vibrio vulnificus (strain CMCP6): glpB, Anaerobic glycerol-3-phosphate dehydrogenase subunit B (Q8D7Y4; by sequence model)
- Vibrio vulnificus (strain YJ016): glpB, Anaerobic glycerol-3-phosphate dehydrogenase subunit B (Q7MF00; by sequence model)
- Yersinia enterocolitica serotype O:8 / biotype 1B (strain NCTC 13174 / 8081): glpB, Anaerobic glycerol-3-phosphate dehydrogenase subunit B (A1JIB0; by sequence model)
- Yersinia pestis: glpB, Anaerobic glycerol-3-phosphate dehydrogenase subunit B (Q8ZAH6; by sequence model)
- Yersinia pestis bv. Antiqua (strain Antiqua): glpB, Anaerobic glycerol-3-phosphate dehydrogenase subunit B (Q1CBK6; by sequence model)
- Yersinia pestis bv. Antiqua (strain Nepal516): glpB, Anaerobic glycerol-3-phosphate dehydrogenase subunit B (Q1CNF8; by sequence model)
- Yersinia pseudotuberculosis serotype I (strain IP32953): glpB, Anaerobic glycerol-3-phosphate dehydrogenase subunit B (Q66FX5; by sequence model)

Literature: PMID:12586344, PMID:9244403, PMID:11955283
